A drug

Properties
Formula: C29H29ClN6O4
Exact mass: 560.1939
Mol weight: 561.03

Efficacy
Antineoplastic, Receptor tyrosine kinase inhibitor

Targets
EGFR
ERBB2 (HER2, CD340)

Pathways of the targets
MAPK signaling pathway (hsa04010)
ErbB signaling pathway (hsa04012)
Pathways in cancer (hsa05200)

Class
Antineoplastic
DG01918  Tyrosine kinase inhibitor
DG01917  Receptor tyrosine kinase inhibitor
DG03162  EGFR inhibitor

This drug is Tuxobertinib (USAN/INN).
KEGG drug D12457

Classification
Drug groups > Antineoplastic > DG01918  Tyrosine kinase inhibitor > DG01917  Receptor tyrosine kinase inhibitor > DG03162  EGFR inhibitor
Target-based classification of drugs > Protein kinases > Receptor tyrosine kinases (RTK) > EGFR family > EGFR
Target-based classification of drugs > Protein kinases > Receptor tyrosine kinases (RTK) > EGFR family > ERBB2 (HER2, CD340)

Comment
Treatment of malignant tumors

Cross-references
CAS: 2414572-47-5
PubChem: 497620870
